MNXR171584: reaction in the MetaNetX namespace

Reaction: a cytidine in mRNA (MNXM1091043) + S-adenosyl-L-methionine (MNXM1363767) = an N(3)-methylcytidine in mRNA (MNXM1091150) + S-adenosyl-L-homocysteine (MNXM1102167)
Not balanced or not checked.

The same reaction in each source database:
- Rhea 60916: a cytidine in mRNA + S-adenosyl-L-methionine = an N(3)-methylcytidine in mRNA + S-adenosyl-L-homocysteine + H(+)
